MON1A: pathway-derived functional interactions
Reactome functional interaction network. Organism: Homo sapiens.

- MON1A acts on [catalysis] CHM, CHML, GDI1, GDI2, RAB7A.
- MON1A is functionally linked, without direction, to [same complex] CCZ1B.